MUSK
Organism: Homo sapiens

Complexes listed under this subunit:
1. AGRN, MUSK, LRP4 [PDB; PDB:8s9p]
2. LRP4_MUSK_complex: MUSK x2, DOK7 x2 [CellPhoneDB]